'de novo' IMP biosynthetic process (GO:0006189)
GO-CAM causal activity model. Organism: Schizosaccharomyces pombe.
Gene products: ade1, ade10, ade3, ade4, ade5, ade6, ade7, ade8, ade9

Activities:
1. amidophosphoribosyltransferase activity, enabled by ade4 [PMID 4371850]
   5-O-phosphonato-alpha-D-ribofuranosyl diphosphate(5-) (located in cytosol) + L-glutamine zwitterion (located in cytosol) => L-glutamate(1-) (located in cytosol) + 5-phospho-beta-D-ribosylaminium(1-) (located in cytosol) [PMID 4371850]
   occurs in: cytoplasm [GO_REF:0000033, PMID 16823372]
   part of: 'de novo' IMP biosynthetic process [GO_REF:0000024]
2. phosphoribosylamine-glycine ligase activity, enabled by ade1 [PMID 3502942, PMID 967158]
   glycine zwitterion (located in cytosol) + 5-phospho-beta-D-ribosylaminium(1-) (located in cytosol) => N(1)-(5-phospho-beta-D-ribosyl)glycinamide(1-) (located in cytosol) [PMID 3502942, PMID 967158]
   occurs in: cytosol [GO_REF:0000033, PMID 16823372]
   part of: 'de novo' IMP biosynthetic process [PMID 3502942]
3. methenyltetrahydrofolate cyclohydrolase activity, enabled by ade9 [GO_REF:0000033]
   occurs in: cytosol [GO_REF:0000033]
   output: (6R)-10-formyltetrahydrofolate(2-) (located in cytosol) [GO_REF:0000033]
   part of: tetrahydrofolate interconversion [GO_REF:0000024]
4. phosphoribosylglycinamide formyltransferase activity, enabled by ade5 [GO_REF:0000033]
   (6R)-10-formyltetrahydrofolate(2-) (located in cytosol) + N(1)-(5-phospho-beta-D-ribosyl)glycinamide(1-) (located in cytosol) => (6S)-5,6,7,8-tetrahydrofolate(2-) (located in cytosol) + N(2)-formyl-N(1)-(5-phospho-beta-D-ribosyl)glycinamide(2-) (located in cytosol) [GO_REF:0000033]
   occurs in: cytosol [GO_REF:0000033]
   part of: 'de novo' IMP biosynthetic process [GO_REF:0000033]
5. phosphoribosylformylglycinamidine synthase activity, enabled by ade3 [GO_REF:0000033]
   L-glutamine zwitterion (located in cytosol) + N(2)-formyl-N(1)-(5-phospho-beta-D-ribosyl)glycinamide(2-) (located in cytosol) => L-glutamate(1-) (located in cytosol) + 2-formamido-N(1)-(5-O-phosphonato-beta-D-ribosyl)acetamidine (located in cytosol) [GO_REF:0000033, PMID 4371850]
   occurs in: cytoplasm [GO_REF:0000033, PMID 10759889, PMID 16823372]
   part of: 'de novo' IMP biosynthetic process [PMID 17248775]
6. phosphoribosylformylglycinamidine cyclo-ligase activity, enabled by ade1 [PMID 3502942, PMID 967158]
   2-formamido-N(1)-(5-O-phosphonato-beta-D-ribosyl)acetamidine (located in cytosol) => 5-amino-1-(5-phosphonato-beta-D-ribosyl)imidazol-3-ium (located in cytosol) [PMID 3502942, PMID 967158]
   occurs in: cytosol [GO_REF:0000033, PMID 16823372]
   part of: 'de novo' IMP biosynthetic process [PMID 3502942]
7. phosphoribosylaminoimidazole carboxylase activity, enabled by ade6 [PMID 3221399]
   5-amino-1-(5-phosphonato-beta-D-ribosyl)imidazol-3-ium (located in cytosol) => 5-amino-1-(5-phosphonato-D-ribosyl)imidazolium-4-carboxylate(2-) (located in cytosol) [PMID 3221399]
   occurs in: cytosol [PMID 16823372]
   part of: 'de novo' IMP biosynthetic process [GO_REF:0000024]
8. phosphoribosylaminoimidazolesuccinocarboxamide synthase activity, enabled by ade7 [PMID 8346915]
   L-aspartate(1-) (located in cytosol) + 5-amino-1-(5-phosphonato-D-ribosyl)imidazolium-4-carboxylate(2-) (located in cytosol) => SAICAR(4-) (located in cytosol) [PMID 8346915]
   occurs in: cytosol [PMID 16823372]
   part of: 'de novo' IMP biosynthetic process [GO_REF:0000033]
9. (S)-2-(5-amino-1-(5-phospho-D-ribosyl)imidazole-4-carboxamido) succinate lyase (fumarate-forming) activity, enabled by ade8 [PMID 8346915]
   SAICAR(4-) (located in cytosol) => fumarate(2-) (located in cytosol) + 5-amino-1-(5-phospho-D-ribosyl)imidazole-4-carboxamide(2-) (located in cytosol) [PMID 8346915]
   occurs in: cytosol [GO_REF:0000033, PMID 16823372]
   part of: 'de novo' IMP biosynthetic process [GO_REF:0000024]
10. phosphoribosylaminoimidazolecarboxamide formyltransferase activity, enabled by ade10 [PMID 24186301, PMID 9802209]
   (6R)-10-formyltetrahydrofolate(2-) (located in cytosol) + 5-amino-1-(5-phospho-D-ribosyl)imidazole-4-carboxamide(2-) (located in cytosol) => (6S)-5,6,7,8-tetrahydrofolate(2-) (located in cytosol) + 5-formamido-1-(5-phospho-D-ribosyl)imidazole-4-carboxamide(2-) (located in cytosol) [GO_REF:0000033, PMID 24186301, PMID 9802209]
   occurs in: cytosol [GO_REF:0000033, PMID 16823372]
   part of: 'de novo' IMP biosynthetic process [GO_REF:0000033, PMID 24186301]
11. IMP cyclohydrolase activity, enabled by ade10 [PMID 24186301, PMID 9802209]
   5-formamido-1-(5-phospho-D-ribosyl)imidazole-4-carboxamide(2-) (located in cytosol) => IMP(2-) (located in cytosol) [PMID 24186301, PMID 9802209]
   occurs in: cytosol [GO_REF:0000033, PMID 16823372]
   part of: 'de novo' IMP biosynthetic process [PMID 24186301]